Fingolimod Hydrochloride
Rattus norvegicus, Comparative Toxicogenomics Database, MeSH D000068876

Interactions in context:
- Fingolimod Hydrochloride promotes the reaction [Mercuric Chloride results in increased expression of ADM mRNA] (PMID 15680492)
- Fingolimod Hydrochloride promotes the reaction [Mercuric Chloride results in increased expression of ADM protein] (PMID 15680492)

Effects on cell and tissue processes:
- Fingolimod Hydrochloride results in increased neuronal action potential propagation, in Sensory Receptor Cells, Cells, Cultured (PMID 25880547)
